Organism: Mycobacterium ulcerans (strain Agy99)

Sub-pathway: L-seryl-tRNA(Sec) from L-serine and tRNA(Sec)
Step 1 of 1: Serine--tRNA ligase, gene serS (MUL_5006), UniProt A0PX13, EC 6.1.1.11
  tRNA(Ser) + L-serine + ATP = L-seryl-tRNA(Ser) + AMP + diphosphate + H(+) [RHEA:12292]
  tRNA(Sec) + L-serine + ATP = L-seryl-tRNA(Sec) + AMP + diphosphate + H(+) [RHEA:42580]
  Location: Cytoplasm
  Function: Catalyzes the attachment of serine to tRNA(Ser). Is also able to aminoacylate tRNA(Sec) with serine, to form the misacylated tRNA L-seryl-tRNA(Sec), which will be further converted into selenocysteinyl-tRNA(Sec).
  Evidence for the pathway: by sequence model

Pathway: selenocysteinyl-tRNA(Sec) biosynthesis (aminoacyl-trna biosynthesis) in Mycobacterium ulcerans (strain Agy99).
